leucoselect phytosome
Mus musculus, Comparative Toxicogenomics Database, MeSH C000624588

Leucoselect phytosome results in decreased phosphorylation of protein:
- Akt1 (PMID 27289489)

Leucoselect phytosome results in increased expression of protein:
- Pten (PMID 27289489)

Interactions in context:
- leucoselect phytosome results in increased expression of and results in increased secretion of IGF2R protein (PMID 27289489)
